Automatic matches of the figure's words to Homo sapiens gene names (unchecked): CD55, CD59, CD38

Caption: Mechanisms of primary and acquired resistance to CD38 antibodies. CD38-targeting antibodies have Fc-dependent immune effector mechanisms: complement-dependent cytoxicity (CDC), antibody-dependent cellular phagocytosis (ADCP), and antibody-dependent cell-mediated cytotoxicity (ADCC). NK cells play an important role in CD38 antibody-mediated ADCC, but the possible additional role of other effector cells, such as macrophages, neutrophils, eosinophils, and γδ T-cells, is currently unknown. Daratumumab and isatuximab also have immunomodulatory effects via the eradication of CD38-positive regulatory T-cells, regulatory B-cells, and myeloid-derived suppressor cells, which is associated with CD4+ and CD8+ T-cell expansion, and probably a better host-anti-tumor immune response. In addition, CD38 inhibition on T-cells by anti-CD38 antibodies may also contribute to improved anti-tumor activity by increasing NAD+ levels in T-cells. It is currently unknown whether MOR202 has immunomodulatory effects. In addition, isatuximab also directly induces MM cell death by both the classical caspase-dependent apoptotic pathway and lysosomal cell death pathway. Determinants and mechanisms of primary or acquired resistance to these individual modes of action are indicated (in purple), as well as strategies of how to improve these mechanisms of action in order to improve sensitivity and prevent development of resistance (indicated in red). In case the indicated agents have been tested or are being tested in a clinical trial, we added between brackets the CD38 antibody in the combination regimen (D, daratumumab; I, isatuximab; M, MOR202). General mechanisms of resistance include the presence of high-risk cytogenetic abnormailities and development of anti-drug antibodies. Of note, most data with respect to mechanisms of resistance to CD38 antibodies is derived from studies, which evaluated daratumumab. Additional studies are required for isatuximab and MOR202.
Paper: CD38 Antibodies in Multiple Myeloma: Mechanisms of Action and Modes of Resistance. Niels W.C.J. van de Donk, et al. Front Immunol. 2018;9:2134. PMC6158369, F1
Pathway figure: Primary and acquired resistance to CD38 antibodies
